iCstr1054FB23 (BioModels MODEL2304270001): Phenylalanine, tyrosine and tryptophan biosynthesis
Organism: Corynebacterium striatum
19 reactions and 22 genes.

1. 3-deoxy-D-arabino-heptulosonate 7-phosphate synthetase (DDPA), EC 2.5.1.54
   D-Erythrose 4-phosphate + H2O + Phosphoenolpyruvate -> 2-Dehydro-3-deoxy-D-arabino-heptonate 7-phosphate + Phosphate  (default)
   Genes: I6I11_04755
   Rhea 14717, 14718; KEGG R01826; MetaNetX MNXR97218

2. 3-dehydroquinate synthase (DHQS), EC 4.2.3.4
   2-Dehydro-3-deoxy-D-arabino-heptonate 7-phosphate -> 3-Dehydroquinate + Phosphate  (default)
   Genes: I6I11_03015
   Rhea 21968, 21969; KEGG R03083; MetaNetX MNXR97447

3. 3-dehydroquinate dehydratase, irreversible (DHQTi), EC 4.2.1.10
   3-Dehydroquinate -> 3-Dehydroshikimate + H2O  (default)
   Genes: I6I11_07300 or I6I11_03010
   Rhea 21096, 21097; KEGG R03084; MetaNetX MNXR97449

4. Shikimate dehydrogenase (SHK3Dr), EC 1.1.1.25, 1.1.1.282
   3-Dehydroshikimate + H+ + NADPH <-> NADP+ + Shikimate  (default)
   Genes: I6I11_03035
   Rhea 17737, 17738; KEGG R02413; MetaNetX MNXR104378

5. Shikimate kinase (SHKK), EC 2.7.1.71
   ATP + Shikimate -> ADP + H+ + Shikimate 5-phosphate  (default)
   Genes: I6I11_03020
   Rhea 13121, 13122; KEGG R02412; MetaNetX MNXR104379

6. 3-phosphoshikimate 1-carboxyvinyltransferase (PSCVT), EC 2.5.1.19
   Phosphoenolpyruvate + Shikimate 5-phosphate <-> 5-O-(1-Carboxyvinyl)-3-phosphoshikimate + Phosphate  (default)
   Genes: I6I11_13055
   Rhea 21256, 21257; KEGG R03460; MetaNetX MNXR103226

7. Chorismate synthase (CHORS), EC 4.2.3.5
   5-O-(1-Carboxyvinyl)-3-phosphoshikimate -> Chorismate + Phosphate  (default)
   Genes: I6I11_03025
   Rhea 21020, 21021; KEGG R01714; MetaNetX MNXR96709

8. Anthranilate synthase (ANS), EC 4.1.3.27
   Chorismate + L-Glutamine -> Anthranilate + L-Glutamate + H+ + Pyruvate  (default)
   Genes: I6I11_08995 or (I6I11_08990 and I6I11_08995) or (I6I11_08990 and I6I11_09000)
   Rhea 21732, 21733; KEGG R00986; MetaNetX MNXR95843

9. Anthranilate phosphoribosyltransferase (ANPRT), EC 2.4.2.18
   Anthranilate + 5-Phospho-alpha-D-ribose 1-diphosphate -> Diphosphate + N-(5-Phospho-D-ribosyl)anthranilate  (default)
   Genes: I6I11_08995 or I6I11_09000
   Rhea 11768, 11769; KEGG R01073; MetaNetX MNXR95842

10. Phosphoribosylanthranilate isomerase (irreversible) (PRAIi), EC 5.3.1.24
   N-(5-Phospho-D-ribosyl)anthranilate -> 1-(2-Carboxyphenylamino)-1-deoxy-D-ribulose 5-phosphate  (default)
   Genes: I6I11_09005 or I6I11_04450
   Rhea 21540, 21541; KEGG R03509; MetaNetX MNXR103156

11. Indole-3-glycerol-phosphate synthase (IGPS), EC 4.1.1.48
   1-(2-Carboxyphenylamino)-1-deoxy-D-ribulose 5-phosphate + H+ -> C'-(3-Indolyl)-glycerol 3-phosphate + CO2 + H2O  (default)
   Genes: I6I11_08995 or I6I11_09005 or I6I11_04425
   Rhea 23476, 23477; KEGG R03508; MetaNetX MNXR100814

12. Tryptophan synthase (indoleglycerol phosphate) (TRPS1), EC 4.2.1.20
   C'-(3-Indolyl)-glycerol 3-phosphate + L-Serine -> Glyceraldehyde 3-phosphate + H2O + L-Tryptophan  (default)
   Genes: I6I11_09010 or (I6I11_09010 and I6I11_09015)
   Rhea 10532, 10533; KEGG R02722; MetaNetX MNXR104343

13. Tryptophan synthase (indoleglycerol phosphate) (TRPS3), EC 4.1.2.8, 4.2.1.20
   C'-(3-Indolyl)-glycerol 3-phosphate -> Glyceraldehyde 3-phosphate + Indole  (default)
   Genes: I6I11_09010 or (I6I11_09010 and I6I11_09015)
   Rhea 14081, 14082; KEGG R02340; MetaNetX MNXR99889

14. Tryptophan synthase (indole) (TRPS2), EC 4.2.1.122, 4.2.1.20
   Indole + L-Serine -> H2O + L-Tryptophan  (default)
   Genes: I6I11_09010 or (I6I11_09010 and I6I11_09015)
   Rhea 26434, 26435; KEGG R00674; MetaNetX MNXR104946

15. Phenylalanine transaminase (PHETA1), EC 2.6.1.1, 2.6.1.5, 2.6.1.57, 2.6.1.9
   2-Oxoglutarate + L-Phenylalanine <-> L-Glutamate + Phenylpyruvate  (default)
   Genes: I6I11_07460 or I6I11_12095 or I6I11_12780
   Rhea 25152, 25153; KEGG R00694; MetaNetX MNXR126234

16. Tyrosine transaminase (TYRTA), EC 2.6.1.1, 2.6.1.5, 2.6.1.57, 2.6.1.9
   2-Oxoglutarate + L-Tyrosine <-> 3-(4-Hydroxyphenyl)pyruvate + L-Glutamate  (default)
   Genes: I6I11_07460 or I6I11_12095 or I6I11_12780
   Rhea 15093, 15094; KEGG R00734; MetaNetX MNXR105000

17. Chorismate mutase (CHORM), EC 5.4.99.5
   Chorismate -> Prephenate  (default)
   Genes: I6I11_13600
   Rhea 13897, 13898; KEGG R01715; MetaNetX MNXR96708

18. Prephenate dehydrogenase (PPND), EC 1.3.1.12
   NAD+ + Prephenate -> 3-(4-Hydroxyphenyl)pyruvate + CO2 + NADH  (default)
   Genes: I6I11_09965
   Rhea 13869, 13870; KEGG R01728; MetaNetX MNXR103121

19. Prephenate dehydratase (PPNDH), EC 4.2.1.51, 4.2.1.91
   H+ + Prephenate -> CO2 + H2O + Phenylpyruvate  (default)
   Genes: I6I11_08200
   Rhea 21648, 21649; KEGG R01373; MetaNetX MNXR126086